UDP-2,3-diacylglucosamine hydrolase (lpxH, UniProt B7VB87)

Organism: Pseudomonas aeruginosa LESB58
EC: 3.6.1.54

Function:
Hydrolyzes the pyrophosphate bond of UDP-2,3-diacylglucosamine to yield 2,3-diacylglucosamine 1-phosphate (lipid X) and UMP by catalyzing the attack of water at the alpha-P atom. Involved in the biosynthesis of lipid A, a phosphorylated glycolipid that anchors the lipopolysaccharide to the outer membrane of the cell.

Reactions catalysed:
UDP-2-N,3-O-bis[(3R)-3-hydroxytetradecanoyl]-α-D-glucosamine + Water => Uridine 5'-monophosphate + Hydrogen Ion + 2,3-bis[(3R)-3-hydroxymyristoyl]-α-D-glucosaminyl 1-phosphate